POGLUT1: pathway-derived functional interactions
Reactome functional interaction network. Organism: Homo sapiens.

POGLUT1 acts on [catalysis] NOTCH1.